nucb2b (ZFIN:ZDB-GENE-030131-4775)
Organism: Danio rerio
Type: Gene Ontology causal activity model

Annotated activities:
- nucb2b acts causally upstream of or within response to food [direct assay: PMID 26892993]